A lipid-related gene of Macaca mulatta (LIPID MAPS Proteome Database).

KEGG pathways: cAMP signaling pathway; Endocytosis; Ether lipid metabolism; Fc gamma R-mediated phagocytosis; Glutamatergic synapse; Glycerophospholipid metabolism; GnRH signaling pathway; Metabolic pathways; Ras signaling pathway
GO function: catalytic activity (IEA); phosphatidylinositol binding (IEA)
Domains: Phospholipase D family; Phospholipase D, eukaryota; Phospholipase D-like domain; Phospholipase D/Transphosphatidylase; Phox homologous domain; Pleckstrin homology domain; Pleckstrin homology-like domain

Name of this entry: PLD1, phospholipase D1, phosphatidylcholine-specific (Macaca mulatta).